EC 3.8.1, In C-halide compounds (SABIO-RK enzyme)
Class: Hydrolases > Acting on halide bonds > In C-halide compounds

Reactions measured:
- H2O + trans-3-Chloroacrylic acid <-> 3-Oxopropanoate + HCl
- H2O + cis-3-Chloroacrylic acid <-> 3-Oxopropanoate + HCl
- H2O + Deisopropyldeethylatrazine <-> NH3 + 2-Chloro-4-hydroxy-6-amino-1,3,5-triazine
- H2O + Deisopropylatrazine <-> HCl + Deisopropylhydroxyatrazine
- H2O + 2-Oxo-3-pentynoate <-> Acetylpyruvate
- H2O + trans-3-Bromoacrylic acid <-> 3-Oxopropanoate + Hydrobromic acid
- H2O + cis-3-Bromoacrylic acid <-> 3-Oxopropanoate + Hydrobromic acid
- (R)-p-Nitro-2-bromo-1-phenylethanol <-> Hydrobromic acid + p-Nitrostyrene oxide
- 1,3-Dichloro-2-propanol <-> HCl + Epichlorohydrin
- (S)-2-Chloro-1-phenylethanol <-> HCl + Styrene oxide
- 1-Chloro-2,3-propandiol <-> HCl + Glycidol
- 2-Chloroethanol <-> HCl + Ethylene oxide
- (S)-p-Nitro-2-bromo-1-phenylethanol <-> Hydrobromic acid + p-Nitrostyrene oxide
- (R)-2-Chloro-1-phenylethanol <-> HCl + Styrene oxide
- 2,3-Dibromopropan-1-ol <-> Hydrobromic acid + Epibromohydrin
- 2-Bromoethanol <-> Ethylene oxide + Hydrobromic acid
- 1-Bromo-2,3-propandiol <-> Glycidol + Hydrobromic acid
- 2,3-Dichloropropan-1-ol <-> HCl + Epichlorohydrin